MNXR163129: Metabolism (Formation/Degradation) of TyrAla

Reaction: L-alanine + L-tyrosine = Tyr-Ala + H2O
Mass and charge balanced.
Compounds:
- L-alanine (MNXM1105732; chebi:57972), C3H7NO2, charge 0, SMILES C[C@H]([NH3+])C(=O)[O-]
- L-tyrosine (MNXM76; chebi:58315), C9H11NO3, charge 0, SMILES [NH3+][C@@H](CC1=CC=C(O)C=C1)C(=O)[O-]
- Tyr-Ala (MNXM728476; chebi:74879), C12H16N2O4, charge 0, SMILES C[C@H](NC(=O)[C@@H](N)CC1=CC=C(O)C=C1)C(=O)O
- H2O (WATER; mnx:WATER), H2O, charge 0, SMILES [H]O[H]

The same reaction in each source database:
- BiGG TYRALAr (Metabolism (Formation/Degradation) of TyrAla): L-Alanine + L-Tyrosine = H2O H2O + Tyrosyl-Alanine
- VMH TYRALAr: Water + Tyrosyl-Alanine => L-alanine + L-tyrosine
